ITSN1 (intersectin 1 (SH3 domain protein))
Signalling relations curated in SPIKE. Organism: Homo sapiens.

Interacts with: DISC1 (Y2H) [PMID 12812986, 17145710]; DNM2 [PMID 15834155]; EEF1A1 (IP) [PMID 16169070]; LMO4 (Y2H) [PMID 15231748]; DBH [PMID 16874303]; CCR5 (Y2H) [PMID 17145710]; WASL [PMID 11584276]; UNC119 (IP) [PMID 16169070]; SCAMP1 (IP) [PMID 16713569]; KIF5A (IP) [PMID 16169070]; SMNDC1 (Y2H) [PMID 17145710, 17353931]; MRPL20 (IP) [PMID 16169070]; INPPL1 [PMID 18692052]; CDC42 (Y2H) [PMID 17145710]; SOS1 [PMID 10716926]; SMARCC2 (IP) [PMID 16169070, 16713569]; SNAP25 [PMID 16874303]; DNM1 [PMID 15834155]; SNX5 (IP) [PMID 16169070]